increased, Bax expression leads to Increase, Cell injury/death
Key event relationship 2871, AOP-Wiki
Upstream event: increased, Bax expression
Downstream event: Increase, Cell injury/death

Part of:
- Co-activation of IP3R and RyR leads to reduced IQ and increased socio-economic burden through non-cholinergic mechanisms (AOP 490)